Caption: Enzymes and reaction intermediates are shown schematically.
Paper: The role of 5-hydroxymethylcytosine in human cancer. Gerd P. Pfeifer, et al. Cell Tissue Res. ;356(3):631-641. PMC4090033, F2
Pathway figure: The role of 5-hydroxymethylcytosine in human cancer
